Caption: TCF7L2 ChIP-seq in HCT116 cells. The orange color genes in the ‘Type II Diabetes Mellitus Signaling’ pathway represents TCF7L2 binding sites candidate target genes that were the closest gene transcription start site to TCF7L2 binding sites regardless of the direction from the binding site. Data were analyzed through the use of Ingenuity Pathways Analysis (Ingenuity Systems, http://www.ingenuity.com, Redwood) City, California, USA) specified for ‘Human’. The genes that contain at least one function or pathway annotation in the Ingenuity Knowledge Base were eligible for the analysis. ChIP, chromatin immunoprecipitation; TCF7L2, transcription factor 7-like 2; VDCC, voltage-dependent calcium channels; JNK, Jun N-terminal kinases; ROS, reactive oxygen species; PKC, protein kinase C; NF-κB, nuclear factor-κB; SUR, sulfonylurea receptor; TNFα, tumor necrosis factor α; INS, insulin; INSR, INS receptor; TRAF2, TNF receptor-associated factor 2; mTOR, mechanistic target of rapamycin; SMPD, sphingomyelin phosphodiesterases; DAG, diacylglycerol; PPAR, peroxisome proliferator-activated receptors; GK, glucokinase; PYK, pyruvate kinase; GLUT, glucose transporter; ADIPOR, adiponectin receptor.
Paper: Two novel type 2 diabetes loci revealed through integration of TCF7L2 DNA occupancy and SNP association data. Matthew E Johnson, et al. BMJ Open Diabetes Res Care. 2014;2(1):e000052. PMC4250976, Figure 1
Pathway figure: TCF7L2 ChIP-seq in HCT116 cells
